Fopnl: innate immunity interactions
Curated in InnateDB. Organism: Mus musculus.

Fopnl interacts with Irf8 (physical association; Fopnl dna). chromatin immunoprecipitation array, macrophage, ascites, PMID 21731497